L-leucine biosynthesis in Aliarcobacter butzleri (strain RM4018) (Arcobacter butzleri)

Class: Amino-acid biosynthesis

Sub-pathway: L-leucine from 3-methyl-2-oxobutanoate
Step 1 of 4: 2-isopropylmalate synthase, gene leuA (Abu_0456), UniProt A8ES07, EC 2.3.3.13
  3-methyl-2-oxobutanoate + acetyl-CoA + H2O = (2S)-2-isopropylmalate + CoA + H(+) [RHEA:21524]
  Cofactors: Mn(2+)
  Location: Cytoplasm
  Evidence for the pathway: by sequence model
Step 2 of 4: 3-isopropylmalate dehydratase large subunit, gene leuC (Abu_0079), UniProt A8EQZ0, EC 4.2.1.33
  (2R,3S)-3-isopropylmalate = (2S)-2-isopropylmalate [RHEA:32287]
  Cofactors: [4Fe-4S] cluster
  Function: Catalyzes the isomerization between 2-isopropylmalate and 3-isopropylmalate, via the formation of 2-isopropylmaleate.
  Evidence for the pathway: by sequence model
Step 2 of 4: 3-isopropylmalate dehydratase small subunit, gene leuD (Abu_1012), UniProt A8ETJ8, EC 4.2.1.33
  (2R,3S)-3-isopropylmalate = (2S)-2-isopropylmalate [RHEA:32287]
  Function: Catalyzes the isomerization between 2-isopropylmalate and 3-isopropylmalate, via the formation of 2-isopropylmaleate.
  Evidence for the pathway: by sequence model
